Organism: Vibrio fischeri ES114
Source: RegPrecise 3
Regulator type: Transcription factor
Regulation mode: repressor
Size: 5 genes in 2 operons
Method: comparative genomics reconstruction; positions are relative to the first gene's start codon

Regulated operons:
- bioB-bioF-bioC-bioD. Site: TTGTAAACT-(15)-GGTTGACAG at -117 (score 8.6). Genes: bioB (VF_A1189): Biotin synthase (EC 2.8.1.6); bioF (VF_A0747): 8-amino-7-oxononanoate synthase (EC 2.3.1.47); bioC (VF_A0746): Biotin synthesis protein bioC; bioD (VF_A0745): Dethiobiotin synthetase (EC 6.3.3.3).
- bioA. Site: CTGTCAACC-(15)-AGTTTACAA at -44 (score 8.6). Genes: bioA (VF_A0748): Adenosylmethionine-8-amino-7-oxononanoate aminotransferase (EC 2.6.1.62).

Regulon: BirA regulon
Biological process: Biotin biosynthesis
Effector: Biotin
Regulator family: BirA
Regulator locus tag: VF_2425
Regulog: BirA - Vibrionales
